A KEGG organism pathway
Organism: Homo sapiens (human) (Eukaryotes > Animals > Mammals > Primates)

[Interactions and regulation]
  RELA binds RELB.
  The complex of RELA + RELB induces expression of IL12A/IL12B and IL1B.
  1,3-beta-D-Glucan activates CLEC7A.
  CLEC7A binds SYK and LSP1.
  LSP1 indirectly activates RRAS2 group (RRAS2, MRAS, HRAS, KRAS, NRAS, RRAS) by phosphorylation.
  RRAS2 group activates RAF1.
  RAF1 activates RELA by phosphorylation.
  SYK activates PLCG2.
  SYK binds PTPN11.
  SYK indirectly activates MAP3K14 by phosphorylation.
  PLCG2 activates D-myo-Inositol 1,4,5-trisphosphate and Diacylglycerol.
  D-myo-Inositol 1,4,5-trisphosphate activates ITPR1/ITPR2/ITPR3.
  MAP3K14 activates CHUK by phosphorylation.
  CHUK activates NFKB2 by phosphorylation.
  Calcium cation activates CALML6 group (CALML6, CALML5, CALM1, CALM2, CALM3, CALML3, CALML4).
  CALML6 group activates PPP3CA group (PPP3CA, PPP3CB, PPP3CC, PPP3R1, PPP3R2).
  PPP3CA group activates NFATC1 group (NFATC1, NFATC2, NFATC3, NFATC4) by dephosphorylation.
  The complex of NLRP3 + PYCARD activates CASP1.
  RELB binds NFKB2.
  NFATC1 group induces expression of IL2, IL10, EGR2/EGR3 and PTGS2.
  D-Mannose activates CLEC6A.
  CLEC6A binds FCER1G.
  FCER1G binds SYK.
  SYK activates CARD9.
  CARD9 binds BCL10.
  BCL10 binds MALT1.
  D-Mannose activates CLEC4M/CD209.
  CLEC4M/CD209 binds LSP1.
  LSP1 binds ARHGEF12.
  LSP1 indirectly activates SRC.
  ARHGEF12 activates RRAS2 group and RHOA.
  RHOA indirectly activates PAK1.
  PAK1 activates RAF1 by phosphorylation.
  RAF1 binds KSR1 and PLK3.
  RELA binds NFKB1.
  SRC activates RAF1 by phosphorylation.
  CBLB inhibits CLEC7A, SYK and CLEC6A by ubiquitination.
  PRKCD activates MAPK1/MAPK3.
  PRKCD activates CARD9 by phosphorylation.
  MAPK1/MAPK3 indirectly activates Hydrogen peroxide/Hydroxyl radical.
  Hydrogen peroxide/Hydroxyl radical activates NLRP3.
  NLRP3 binds PYCARD.
  The complex of CARD9 + BCL10 + MALT1 activates the complex of IKBKG + CHUK/IKBKB, MAPK14 group (MAPK14, MAPK11, MAPK13, MAPK12), MAPK8/MAPK9/MAPK10 and MAPK1/MAPK3.
  MAPK1/MAPK3 activates JUN by phosphorylation.
  MAPK8/MAPK9/MAPK10 activates JUN by phosphorylation.
  MAPK14 group activates JUN by phosphorylation.
  The complex of IKBKG + CHUK/IKBKB phosphorylates NFKBIA.
  NFKBIA dissociates from the complex of NFKB1 + RELA.
  The complex of CARD9 + BCL10 + MALT1 activates CASP8, the complex of IKBKG + CHUK/IKBKB, MAPK14 group, MAPK8/MAPK9/MAPK10 and MAPK1/MAPK3.
  CASP8 binds PYCARD.
  The complex of IKBKG + CHUK/IKBKB phosphorylates NFKBIA.
  NFKBIA dissociates from the complex of NFKB1 + RELA.
  IKBKG binds CHUK/IKBKB.
  JUN induces expression of IL12A/IL12B.
  The complex of NFKB1 + RELA induces expression of IL1B, TNF, IL6, IL12A/IL12B, IL10 and IL23A.
  L-Fucose activates CLEC4M/CD209.
  LSP1 binds IKBKE and CYLD.
  IKBKE activates STAT1 by phosphorylation.
  IKBKE inhibits CYLD by phosphorylation.
  CYLD inhibits BCL3.
  MAPKAPK2 activates LSP1 by phosphorylation.
  The complex of NFKB1 + RELA induces expression of IL6, IL10 and IL12A/IL12B.
  IRF9 binds STAT1.
  STAT1 binds STAT2.
  The complex of NFKB1 + RELA induces expression of IL6, IL23A, IL1B and TNF.
  The complex of STAT2 + STAT1 + IRF9 induces expression of IL17D.
  Mycobacterial trehalose dimycolate activates CLEC4E.
  CLEC4E binds FCER1G.
  D-Mannose activates CLEC4E.
  Mycobacterial trehalose dimycolate activates CLEC4D.
  CLEC4D binds FCER1G.
  The complex of CARD9 + BCL10 + MALT1 activates the complex of IKBKG + CHUK/IKBKB.
  The complex of CARD9 + BCL10 + MALT1 indirectly activates PIK3CA group (PIK3CA, PIK3CB, PIK3CD, PIK3R1, PIK3R2, PIK3R3).
  PIK3CA group indirectly activates AKT3/AKT1/AKT2.
  AKT3/AKT1/AKT2 activates MDM2 by phosphorylation.
  The complex of IKBKG + CHUK/IKBKB phosphorylates NFKBIA.
  NFKBIA dissociates from the complex of NFKB1 + RELA.
  MDM2 binds IRF1.
  BCL3 binds NFKB1.
  The complex of BCL3 + NFKB1 induces expression of IL10, CCL17 and CCL22.
  The complex of BCL3 + NFKB1 represses expression of IL6, IL12A/IL12B and IL23A.
  The complex of MDM2 + IRF1 represses expression of IL12A/IL12B.
  CLEC4E binds CLEC4D.
  Rhodocytin activates CLEC1B.
  CLEC1B binds SYK.
  FCER1G binds CLEC4D.
  The complex of CARD9 + BCL10 + MALT1 activates the complex of IKBKG + CHUK/IKBKB.
  NFKB1 binds RELA.
  The complex of NFKB1 + RELA induces expression of IL6, IL23A, IL12A/IL12B and IL1B.
  NFATC1 group induces expression of IL17D.

[Genes]
  AKT3 (10000): AKT serine/threonine kinase 3 [K04456; EC 2.7.11.1]
  CLEC4M (10332): C-type lectin domain family 4 member M [K06563]
  IRF9 (10379): interferon regulatory factor 9 [K04693]
  MALT1 (10892): MALT1 paracaspase [K07369; EC 3.4.22.-]
  P3R3URF-PIK3R3 (110117499): P3R3URF-PIK3R3 readthrough [K02649]
  NLRP3 (114548): NLR family pyrin domain containing 3 [K12800]
  CHUK (1147): component of inhibitor of nuclear factor kappa B kinase complex [K04467; EC 2.7.11.10]
  PLK3 (1263): polo like kinase 3 [K08862; EC 2.7.11.21]
  MAPK14 (1432): mitogen-activated protein kinase 14 [K04441; EC 2.7.11.24]
  CYLD (1540): CYLD lysine 63 deubiquitinase [K08601; EC 3.4.19.12]
  CALML6 (163688): calmodulin like 6 [K02183]
  EGR2 (1959): early growth response 2 [K12496]
  EGR3 (1960): early growth response 3 [K12497]
  AKT1 (207): AKT serine/threonine kinase 1 [K04456; EC 2.7.11.1]
  AKT2 (208): AKT serine/threonine kinase 2 [K04456; EC 2.7.11.1]
  FCER1G (2207): Fc epsilon receptor Ig [K07983]
  RRAS2 (22800): RAS related 2 [K07830]
  MRAS (22808): muscle RAS oncogene homolog [K07831]
  ARHGEF12 (23365): Rho guanine nucleotide exchange factor 12 [K07532]
  CLEC4E (26253): C-type lectin domain family 4 member E [K10059]
  PYCARD (29108): PYD and CARD domain containing [K12799]
  CD209 (30835): CD209 molecule [K06563]
  HRAS (3265): HRas proto-oncogene, GTPase [K02833]
  CLEC4D (338339): C-type lectin domain family 4 member D [K10058]
  IKBKB (3551): inhibitor of nuclear factor kappa B kinase subunit beta [K07209; EC 2.7.11.10]
  IL1B (3553): interleukin 1 beta [K04519]
  IL2 (3558): interleukin 2 [K05429]
  IL6 (3569): interleukin 6 [K05405]
  IL10 (3586): interleukin 10 [K05443]
  IL12A (3592): interleukin 12A [K05406]
  IL12B (3593): interleukin 12B [K05425]
  IRF1 (3659): interferon regulatory factor 1 [K09444]
  ITPR1 (3708): inositol 1,4,5-trisphosphate receptor type 1 [K04958]
  ITPR2 (3709): inositol 1,4,5-trisphosphate receptor type 2 [K04959]
  ITPR3 (3710): inositol 1,4,5-trisphosphate receptor type 3 [K04960]
  JUN (3725): Jun proto-oncogene, AP-1 transcription factor subunit [K04448]
  KRAS (3845): KRAS proto-oncogene, GTPase [K07827]
  RHOA (387): ras homolog family member A [K04513]
  LSP1 (4046): lymphocyte specific protein 1 [K14957]
  MDM2 (4193): MDM2 proto-oncogene [K06643; EC 2.3.2.27]
  NFATC1 (4772): nuclear factor of activated T cells 1 [K04446]
  NFATC2 (4773): nuclear factor of activated T cells 2 [K04446, K17332]
  NFATC3 (4775): nuclear factor of activated T cells 3 [K04446, K17333]
  NFATC4 (4776): nuclear factor of activated T cells 4 [K04446, K17334]
  NFKB1 (4790): nuclear factor kappa B subunit 1 [K02580]
  NFKB2 (4791): nuclear factor kappa B subunit 2 [K04469]
  NFKBIA (4792): NFKB inhibitor alpha [K04734]
  NRAS (4893): NRAS proto-oncogene, GTPase [K07828]
  PAK1 (5058): p21 (RAC1) activated kinase 1 [K04409; EC 2.7.11.1]
  CLEC1B (51266): C-type lectin domain family 1 member B [K10070]
  IL23A (51561): interleukin 23 subunit alpha [K05426]
  CALML5 (51806): calmodulin like 5 [K02183]
  PIK3CA (5290): phosphatidylinositol-4,5-bisphosphate 3-kinase catalytic subunit alpha [K00922; EC 2.7.1.153]
  PIK3CB (5291): phosphatidylinositol-4,5-bisphosphate 3-kinase catalytic subunit beta [K00922; EC 2.7.1.153]
  PIK3CD (5293): phosphatidylinositol-4,5-bisphosphate 3-kinase catalytic subunit delta [K00922; EC 2.7.1.153]
  PIK3R1 (5295): phosphoinositide-3-kinase regulatory subunit 1 [K02649]
  PIK3R2 (5296): phosphoinositide-3-kinase regulatory subunit 2 [K02649]
  IL17D (53342): interleukin 17D [K05492]
  PLCG2 (5336): phospholipase C gamma 2 [K05859; EC 3.1.4.11]
  PPP3CA (5530): protein phosphatase 3 catalytic subunit alpha [K04348; EC 3.1.3.16]
  PPP3CB (5532): protein phosphatase 3 catalytic subunit beta [K04348; EC 3.1.3.16]
  PPP3CC (5533): protein phosphatase 3 catalytic subunit gamma [K04348; EC 3.1.3.16]
  PPP3R1 (5534): protein phosphatase 3 regulatory subunit B, alpha [K06268]
  PPP3R2 (5535): protein phosphatase 3 regulatory subunit B, beta [K06268]
  PRKCD (5580): protein kinase C delta [K06068; EC 2.7.11.13]
  MAPK1 (5594): mitogen-activated protein kinase 1 [K04371; EC 2.7.11.24]
  MAPK3 (5595): mitogen-activated protein kinase 3 [K04371; EC 2.7.11.24]
  MAPK8 (5599): mitogen-activated protein kinase 8 [K04440; EC 2.7.11.24]
  MAPK11 (5600): mitogen-activated protein kinase 11 [K04441; EC 2.7.11.24]
  MAPK9 (5601): mitogen-activated protein kinase 9 [K04440; EC 2.7.11.24]
  MAPK10 (5602): mitogen-activated protein kinase 10 [K04440; EC 2.7.11.24]
  MAPK13 (5603): mitogen-activated protein kinase 13 [K04441; EC 2.7.11.24]
  PTGS2 (5743): prostaglandin-endoperoxide synthase 2 [K11987; EC 1.14.99.1]
  PTPN11 (5781): protein tyrosine phosphatase non-receptor type 11 [K07293; EC 3.1.3.48]
  RAF1 (5894): Raf-1 proto-oncogene, serine/threonine kinase [K04366; EC 2.7.11.1]
  RELA (5970): RELA proto-oncogene, NF-kB subunit [K04735]
  RELB (5971): RELB proto-oncogene, NF-kB subunit [K09253]
  BCL3 (602): BCL3 transcription coactivator [K09258]
  RRAS (6237): RAS related [K07829]
  MAPK12 (6300): mitogen-activated protein kinase 12 [K04441; EC 2.7.11.24]
  CCL17 (6361): C-C motif chemokine ligand 17 [K21083]
  CCL22 (6367): C-C motif chemokine ligand 22 [K21095]
  CARD9 (64170): caspase recruitment domain family member 9 [K12794]
  CLEC7A (64581): C-type lectin domain containing 7A [K10074]
  SRC (6714): SRC proto-oncogene, non-receptor tyrosine kinase [K05704; EC 2.7.10.2]
  STAT1 (6772): signal transducer and activator of transcription 1 [K11220]
  STAT2 (6773): signal transducer and activator of transcription 2 [K11221]
  SYK (6850): spleen associated tyrosine kinase [K05855; EC 2.7.10.2]
  TNF (7124): tumor necrosis factor [K03156]
  CALM1 (801): calmodulin 1 [K02183]
  CALM2 (805): calmodulin 2 [K02183]
  CALM3 (808): calmodulin 3 [K02183]
  CALML3 (810): calmodulin like 3 [K02183]
  CASP1 (834): caspase 1 [K01370; EC 3.4.22.36]
  CASP8 (841): caspase 8 [K04398; EC 3.4.22.61]
  PIK3R3 (8503): phosphoinositide-3-kinase regulatory subunit 3 [K02649]
  IKBKG (8517): inhibitor of nuclear factor kappa B kinase regulatory subunit gamma [K07210]
  CBLB (868): Cbl proto-oncogene B [K22517; EC 2.3.2.27]
  KSR1 (8844): kinase suppressor of ras 1 [K14958]
  BCL10 (8915): BCL10 immune signaling adaptor [K07368]
  MAP3K14 (9020): mitogen-activated protein kinase kinase kinase 14 [K04466; EC 2.7.11.25]
  CALML4 (91860): calmodulin like 4 [K02183]
  MAPKAPK2 (9261): MAPK activated protein kinase 2 [K04443; EC 2.7.11.1]
  CLEC6A (93978): C-type lectin domain containing 6A [K17514]
  IKBKE (9641): inhibitor of nuclear factor kappa B kinase subunit epsilon [K07211; EC 2.7.11.10]

[Compounds on the reference map, across all species]
Hydrogen peroxide; Calcium cation; D-Mannose; Diacylglycerol; Prostaglandin E2; 1,3-beta-D-Glucan; L-Fucose; D-myo-Inositol 1,4,5-trisphosphate; Hydroxyl radical; Mycobacterial trehalose dimycolate; Rhodocytin; Mannose-capped lipoarabinomannan

This pathway is C-type lectin receptor signaling pathway - Homo sapiens (human).
KEGG pathway hsa04625
Class: Organismal Systems > Immune system

C-type lectin receptors (CLRs) are a large superfamily of proteins characterized by the presence of one or more C-type lectin-like domains (CTLDs). CLRs function as pattern-recognition receptors (PRRs) for pathogen-derived ligands in dendric cells, macrophages, neutrophils, etc., such as Dectin-1 and Dectin-2 for recognition of fungi-derived B-glucan and high mannose-type carbohydrates. Upon ligand binding, CLRs stimulate intracellular signaling cascades that induce the production of inflammatory cytokines and chemokines, consequently triggering innate and adaptive immunity to pathogens.

[Drugs]
  Zunsemetinib (USAN); Selnoflast (USAN/INN); Selnoflast potassium (USAN); Nibrozetone (USAN); Usnoflast (USAN/INN)

[Related pathways]
  Th1 and Th2 cell differentiation; Th17 cell differentiation

[References]
  Geijtenbeek TB and Gringhuis SI. C-type lectin receptors in the control of T helper cell differentiation. Nat Rev Immunol 16:433-48 (2016) doi:10.1038/nri.2016.55
  Hajishengallis G and Lambris JD. Microbial manipulation of receptor crosstalk in innate immunity. Nat Rev Immunol 11:187-200 (2011) doi:10.1038/nri2918
  Iliev ID and Leonardi I. Fungal dysbiosis: immunity and interactions at mucosal barriers. Nat Rev Immunol 17:635-646 (2017) doi:10.1038/nri.2017.55
  Richardson MB and Williams SJ. MCL and Mincle: C-Type Lectin Receptors That Sense Damaged Self and Pathogen-Associated Molecular Patterns. Front Immunol 5:288 (2014) doi:10.3389/fimmu.2014.00288
  Vautier S et al. C-type lectin receptors and cytokines in fungal immunity. Cytokine 58:89-99 (2012) doi:10.1016/j.cyto.2011.08.031
  Gauglitz GG et al. Host defence against Candida albicans and the role of pattern-recognition receptors. Acta Derm Venereol 92:291-8 (2012) doi:10.2340/00015555-1250
  Cunha C et al. DAMP signaling in fungal infections and diseases. Front Immunol 3:286 (2012) doi:10.3389/fimmu.2012.00286
  Tang J et al. Regulation of C-Type Lectin Receptor-Mediated Antifungal Immunity. Front Immunol 9:123 (2018) doi:10.3389/fimmu.2018.00123
  Mayer S et al. C-type lectins: their network and roles in pathogen recognition and immunity. Histochem Cell Biol 147:223-237 (2017) doi:10.1007/s00418-016-1523-7
  Plato A et al. C-type lectin-like receptors of the dectin-1 cluster: ligands and signaling pathways. Int Rev Immunol 32:134-56 (2013) doi:10.3109/08830185.2013.777065
  Dupaul-Chicoine J and Saleh M. A new path to IL-1beta production controlled by caspase-8. Nat Immunol 13:211-2 (2012) doi:10.1038/ni.2241
  Batbayar S et al. Immunomodulation of Fungal beta-Glucan in Host Defense Signaling by Dectin-1. Biomol Ther (Seoul) 20:433-45 (2012) doi:10.4062/biomolther.2012.20.5.433
  Bendickova K et al. Calcineurin-NFAT signalling in myeloid leucocytes: new prospects and pitfalls in immunosuppressive therapy. EMBO Mol Med 9:990-999 (2017) doi:10.15252/emmm.201707698
  den Dunnen J et al. Innate signaling by the C-type lectin DC-SIGN dictates immune responses. Cancer Immunol Immunother 58:1149-57 (2009) doi:10.1007/s00262-008-0615-1
  Marakalala MJ and Ndlovu H. Signaling C-type lectin receptors in antimycobacterial immunity. PLoS Pathog 13:e1006333 (2017) doi:10.1371/journal.ppat.1006333
  Gringhuis SI et al. Fucose-specific DC-SIGN signalling directs T helper cell type-2 responses via IKKepsilon- and CYLD-dependent Bcl3 activation. Nat Commun 5:3898 (2014) doi:10.1038/ncomms4898
  Geijtenbeek TB and Gringhuis SI. Signalling through C-type lectin receptors: shaping immune responses. Nat Rev Immunol 9:465-79 (2009) doi:10.1038/nri2569
  Gringhuis SI et al. Dectin-1 directs T helper cell differentiation by controlling noncanonical NF-kappaB activation through Raf-1 and Syk. Nat Immunol 10:203-13 (2009) doi:10.1038/ni.1692
